Cd24a
Organism: Mus musculus

Receptors in cell-cell communication lists:
- Selp (P-selectin): listed by Baccin 2020, Cain 2020, CellTalkDB, ConnectomeDB2025, NicheNet v1, Skelly 2018; membrane ligand; curators' verdict: incorrect; PMID 8562500, 20351695, 9129046, 9048906
- L1cam (Neural cell adhesion molecule L1): listed by ConnectomeDB2025, NicheNet v1; predicted; PMID 11283023, 9048906
- Sele (E-selectin): listed by ConnectomeDB2025; inferred from the human pair; PMID 21207944
- Siglecg (Sialic acid-binding Ig-like lectin 10): listed by ConnectomeDB2025; PMID 31367043, 19264983